Transport systems of one family in the Transporter Classification Database (Recognized transporters of unknown biochemical mechanism).

The Unconventional Protein Secretion System, UPSS (Giuliani et al., 2011). IT secretes FGF1 (an annexin; TC#1.A.31) and Epimorphin (syntaxin 2; 8.A.91) (Hirai et al. 2007). GRASP55 regulates this unconventional secretion and aggregation of mutant huntingtin (Ahat et al. 2022). Golgi reassembly stacking proteins (GRASPs) regulate Golgi-independent unconventional secretion of certain cytosolic and transmembrane protein cargoes. Ahat et al. 2022 surveyed several neurodegenerative disease-related proteins, including mutant huntingtin (Htt-Q74), superoxide dismutase 1 (SOD1), tau, and TAR DNA-binding protein 43 (TDP-43), for unconventional secretion; Htt-Q74 was most robustly secreted in a GRASP55-dependent manner. Unconventional secretion of Htt is GRASP55 and autophagy dependent and is enhanced under stress conditions such as starvation and ER stress. GRASP55 facilitates Htt secretion by tethering autophagosomes to lysosomes to promote autophagosome maturation and subsequent lysosome secretion and by stabilizing p23/TMED10, a channel for translocation of cytoplasmic proteins into the lumen of the ER-Golgi intermediate compartment. Novel cytosolic cargoes secreted by the same unconventional pathway, include transgelin (TAGLN), multifunctional protein ADE2 (PAICS), and peroxiredoxin-1 (PRDX1) (Ahat et al. 2022). Golgi reassembly-stacking protein 2, (GRS2; GRASP55; Golgi phosphoprotein 6, GOLPH6) regulates this unconventional protein secretion (Ahat et al. 2022).
  Example: UPSS of Mus musculus 1) S100A13 Ca2+ binding protein (98 aas)(P97352) 2) p40Syt1 synaptogamin1 (homologous to 8.A.30.1.1) (421 aas)(P46096) 3) Small conductance Ca2+-activated K+ channel protein 1 (very similar to SK2 (1.A.1.16.1) (537 aas) (Q9EQR3) 4) Annexin II (A2) (339 aas) (P07356) 5) FGF1 Fibroblast Growth Factor; Heparin-binding growth factor (155 aas) (P61148) 6) Golgi reassembly - stacking protein 2, Gorasp2 or GRASP (451 aas) (Q99JX3) [Animals]
  Substrates: protein polypeptide chain
  Proteins: Anxa2 (P07356) - Annexin A2 - Mus musculus (Mouse) - Secreted; Syt1 (P46096) - Synaptotagmin-1 - Mus musculus (Mouse) - 2 TMS - Cytoplasmic vesicle / Single-pass membrane protein; Fgf1 (P61148) - Fibroblast growth factor 1 - Mus musculus (Mouse) - Secreted; S100a13 (P97352) - Protein S100-A13 - Mus musculus (Mouse) - Cytoplasm; Kcnn1 (Q9EQR3) - Small conductance calcium-activated potassium channel protein 1 - Mus musculus (Mouse) - 8 TMS - Membrane / Multi-pass membrane protein; Gorasp2 (Q99JX3) - Golgi reassembly-stacking protein 2 - Mus musculus (Mouse) - 1 TMS - Golgi apparatus membrane / Lipid-anchor
  Structures: 2CXJ, 4HRE, 5T0R, 5T0S, 5VFE, 5VFF, 5VFG, 5GMI, 5GMJ, 5GML, 5H3J
  PMIDs: 8878558, 15489334, 12135982, 12746488, 17991455, 19367708, 11432880, 19233122, 7961887, 16141072, 15466855, 18034455, 17114649, 11267657, 11557517, 16055520, 3013423, 2138915, 8634333, 14506282, 17389395, 2318343, 8972905, 8939980, 10487747, 17242355

This is The Unconventional Protein Secretion (UPS) System Family (TC 9.A.48).